MNXR170813: reaction in the MetaNetX namespace

Reaction: UDP (MNXM1102128) + H(+) (MNXM1) + a globoside GlcNAc-(beta1->6)-GalGb4Cer (MNXM742387) = UDP-N-acetyl-alpha-D-glucosamine (MNXM1104529) + a globoside GalGb4Cer (MNXM742386)
Mass and charge balanced.
Compounds:
- UDP (MNXM1102128; chebi:58223), C9H11N2O12P2, charge -3, SMILES O=C1C=CN([C@@H]2O[C@H](COP(=O)([O-])OP(=O)([O-])[O-])[C@@H](O)[C@H]2O)C(=O)N1
- H(+) (MNXM1; mnx:PROTON), H, charge 1, SMILES [H+]
- a globoside GlcNAc-(beta1->6)-GalGb4Cer (MNXM742387; chebi:140702), C44H73N3O33*2, charge 0, SMILES [*]C(=O)N[C@@H](CO[C@@H]1O[C@H](CO)[C@@H](O[C@@H]2O[C@H](CO)[C@H](O[C@H]3O[C@H](CO)[C@H](O)[C@H](O[C@@H]4O[C@H](CO[C@@H]5O[C@H](CO)[C@@H](O)[C@H](O)[C@H]5NC(C)=O)[C@H](O)[C@H](O[C@@H]5O[C@H](CO)[C@H](O)[C@H](O)[C@H]5O)[C@H]4NC(C)=O)[C@H]3O)[C@H](O)[C@H]2O)[C@H](O)[C@H]1O)[C@@H]([*])O
- UDP-N-acetyl-alpha-D-glucosamine (MNXM1104529; chebi:57705), C17H25N3O17P2, charge -2, SMILES CC(=O)N[C@H]1[C@@H](OP(=O)([O-])OP(=O)([O-])OC[C@H]2O[C@@H](N3C=CC(=O)NC3=O)[C@H](O)[C@@H]2O)O[C@H](CO)[C@@H](O)[C@@H]1O
- a globoside GalGb4Cer (MNXM742386; chebi:140691), C36H60N2O28*2, charge 0, SMILES [*]C(=O)N[C@@H](CO[C@@H]1O[C@H](CO)[C@@H](O[C@@H]2O[C@H](CO)[C@H](O[C@H]3O[C@H](CO)[C@H](O)[C@H](O[C@@H]4O[C@H](CO)[C@H](O)[C@H](O[C@@H]5O[C@H](CO)[C@H](O)[C@H](O)[C@H]5O)[C@H]4NC(C)=O)[C@H]3O)[C@H](O)[C@H]2O)[C@H](O)[C@H]1O)[C@@H]([*])O

The same reaction in each source database:
- Rhea 56900: a globoside GalGb4Cer + UDP-N-acetyl-alpha-D-glucosamine = a globoside GlcNAc-(beta1->6)-GalGb4Cer + UDP + H(+)
